Kinetic measurements of one enzymatic reaction
Homo sapiens: unspecific monooxygenase (EC 1.14.14.1), CYP1A2 (P05177). Source: Functional characterization of four allelic variants of human cytochrome P450 1A2 (PMID 14725854).
  - forward direction; recombinant; pH 7.4, 37 °C; Km(2-Amino-3,8-dimethylimidazo[4,5-f]quinoxaline) 2.7e-05 ± 6e-06 M, kcat 0.09 ± 0.006667 s^-1, concentration(unknown compound) 1e-07 M, kcat/Km(2-Amino-3,8-dimethylimidazo[4,5-f]quinoxaline) 3333 M^-1 s^-1
  - forward direction

Reaction: H+ + NADPH + O2 + 2-Amino-3,8-dimethylimidazo[4,5-f]quinoxaline <-> H2O + NADP+ + 2-Hydroxyamino-3,8-dimethylimidazo[4,5-f]quinoxaline (SABIO-RK)